A biochemical reaction

## Equation
Chlortetracycline + NADPH + H+ + Oxygen <=> 11a-Hydroxy-7-chlortetracycline + NADP+ + H2O

## Compounds
H2O (C00001, H2O)
NADPH (C00005, C21H30N7O17P3)
NADP+ (C00006, C21H29N7O17P3)
Oxygen (C00007, O2)
H+ (C00080, H)
Chlortetracycline (C06571, C22H23ClN2O8)
11a-Hydroxy-7-chlortetracycline (C21439, C22H23ClN2O9)

## Substrate-product pairs
Chlortetracycline / 11a-Hydroxy-7-chlortetracycline (RC03438)

## Pathways
Tetracycline biosynthesis (map00253)
Biosynthesis of secondary metabolites (map01110)

Name of this reaction: chlortetracycline,NADPH:oxygen oxidoreductase (11a-hydroxylating)
KEGG reaction R11526

## Enzymes
tetracycline 11a-monooxygenase (EC 1.14.13.231)

## Orthologs
tetracycline 11a-monooxygenase, tetracycline resistance protein (tetX, K18221)
